Tetrahydrofolate interconversion in Mycoplasmopsis pulmonis (strain UAB CTIP) (Mycoplasma pulmonis)

Class: One-carbon metabolism

Member: Bifunctional protein FolD, gene folD (MYPU_2580), UniProt Q98QV3, EC 1.5.1.5, 3.5.4.9
  (6R)-5,10-methylene-5,6,7,8-tetrahydrofolate + NADP(+) = (6R)-5,10-methenyltetrahydrofolate + NADPH [RHEA:22812]
  (6R)-5,10-methenyltetrahydrofolate + H2O = (6R)-10-formyltetrahydrofolate + H(+) [RHEA:23700]
  Function: Catalyzes the oxidation of 5,10-methylenetetrahydrofolate to 5,10-methenyltetrahydrofolate and then the hydrolysis of 5,10-methenyltetrahydrofolate to 10-formyltetrahydrofolate.
  Evidence for the pathway: by sequence model
Member: Serine hydroxymethyltransferase, gene glyA (MYPU_3390), UniProt Q98QM2, EC 2.1.2.1
  (6R)-5,10-methylene-5,6,7,8-tetrahydrofolate + glycine + H2O = (6S)-5,6,7,8-tetrahydrofolate + L-serine [RHEA:15481]
  Cofactors: pyridoxal 5'-phosphate
  Location: Cytoplasm
  Function: Catalyzes the reversible interconversion of serine and glycine with tetrahydrofolate (THF) serving as the one-carbon carrier. This reaction serves as the major source of one-carbon groups required for the biosynthesis of purines, thymidylate, methionine, and other important biomolecules. Also exhibits THF-independent aldolase activity toward beta-hydroxyamino acids, producing glycine and aldehydes, via a retro-aldol mechanism.
  Evidence for the pathway: by sequence model
